EC 1.21.3.4: sulochrin oxidase [(+)-bisdechlorogeodin-forming] (BRENDA)
Reaction: 2 sulochrin + O2 = 2 (+)-bisdechlorogeodin + 2 H2O
Class: Oxidoreductases > Catalysing the reaction X-H + Y-H = X-Y > With oxygen as acceptor
Synonyms: EC 1.10.3.7, Oxidase, sulochrin, sulochrin oxidase
MetaCyc pathways: asterrate biosynthesis; geodin biosynthesis

Protein in Penicillium glabrum: studied in [Nordlöv 1982, Huang 1996]
Natural substrates and products in Penicillium glabrum: sulochrin + O2 -> (+)-bisdechlorogeodin + H2O (main function: synthesis of bisdechlorogeodin, involved in biosynthesis of mold metabolites related to the antibiotic griseofulvin) [Nordlöv 1982]
Substrates and products in Penicillium glabrum: (+)-ascorbic acid + O2 -> ? [Nordlöv 1982]; catechol + O2 -> ? [Nordlöv 1982]; hydroquinone + O2 -> ? [Nordlöv 1982]; N,N,N',N'-tetramethyl-p-phenylenediamine + O2 -> ? [Nordlöv 1982]; N,N-dimethyl-p-phenylenediamine + O2 -> ? [Nordlöv 1982]; o-phenylenediamine + O2 -> ? [Nordlöv 1982]; p-phenylenediamine + O2 -> ? [Nordlöv 1982]; sulochrin + O2 -> (+)-bisdechlorogeodin + H2O (stereospecific formation of (+)-isomer) [Nordlöv 1982]; dihydrogeodin + O2 -> (+)-geodin + H2O (195% of activity with sulochrin) [Huang 1996]; griseophenone A + O2 -> dehydrodemethylgriseofulvin + H2O (7.8% of activity with sulochrin) [Huang 1996]; sulochrin + O2 -> (+)-bisdechlorogeodin + H2O [Huang 1996]
Metals and ions in Penicillium glabrum: copper (enzyme contains 6 copper atoms) [Nordlöv 1982]; copper [Huang 1996]
Inhibitors (-) in Penicillium glabrum: not inhibited by 2 mM neocuproin, 5 mM, potassium cyanide or 10 mM EDTA [Nordlöv 1982]; Sodium diethyldithiocarbamate (0.1 mM, 66% inhibition, 1 mM, complete inhibition) [Nordlöv 1982]; Sodium diethyldithiocarbamate (1 mM, 54% inhibition, activity is restored by addition of 0.2 mM Cu2+) [Huang 1996]
KM in Penicillium glabrum: 0.0065 mM for sulochrin [Nordlöv 1982]; 0.063 mM for O2 [Nordlöv 1982]; 0.4 mM for N,N-Dimethyl-p-phenylenediamine [Nordlöv 1982]; 1 mM for N,N,N',N'-tetramethyl-p-phenylenediamine [Nordlöv 1982]; 2 mM for p-phenylenediamine [Nordlöv 1982]; 5 mM for o-phenylenediamine [Nordlöv 1982]; 40 mM for catechol [Nordlöv 1982]; 60 mM for hydroquinone [Nordlöv 1982]; 150 mM for (+)-ascorbic acid [Nordlöv 1982]
Specific activity in Penicillium glabrum: 1.1 µmol/min/mg [Nordlöv 1982]; 1.33 µmol/min/mg [Huang 1996]
Localisation in Penicillium glabrum: intracellular (no extracellular activity) [Nordlöv 1982]
Source tissue in Penicillium glabrum: mycelium [Nordlöv 1982]
Post-translational modification in Penicillium glabrum: glycoprotein (19.5% carbohydrate) [Nordlöv 1982]
Subunits in Penicillium glabrum: dimer (1 * 85000 + 1 * 27800, possible structure: 2 noncovalently bound identical subunits, each of which consists of 3 smaller subunits, SDS-PAGE) [Nordlöv 1982]; dimer (2 * 110000, SDS-PAGE) [Huang 1996]
Molecular weight in Penicillium glabrum: 27800 Da (1 * 85000 + 1 * 27800, possible structure: 2 noncovalently bound identical subunits, each of which consists of 3 smaller subunits, SDS-PAGE) [Nordlöv 1982]; 85000 Da (1 * 85000 + 1 * 27800, possible structure: 2 noncovalently bound identical subunits, each of which consists of 3 smaller subunits, SDS-PAGE) [Nordlöv 1982]; 157000 Da (gel filtration) [Nordlöv 1982]; 110000 Da (2 * 110000, SDS-PAGE) [Huang 1996]; 230000 Da (gel filtration) [Huang 1996]
pH optimum in Penicillium glabrum: 5.8 [Nordlöv 1982]; 6 [Huang 1996]
pH range in Penicillium glabrum: 3.5-7 [Nordlöv 1982]
Temperature optimum in Penicillium glabrum: 25 °C (assay at) [Nordlöv 1982]
Stability in Penicillium glabrum: 10% glycerol stabilizes condiderably [Huang 1996]
Storage in Penicillium glabrum: -20°C, pH 5.8, citrate-phosphate buffer, several months, no loss in activity [Nordlöv 1982]
Purification in Penicillium glabrum: ammonium sulfate, pH 3.3, isoelectric focusing, gel filtration [Nordlöv 1982]; ammonium sulfate, DEAE-cellulose, hydroxyapatite, Phenyl-Sepharose, Mono p, Mono Q, TSK G 3000 [Huang 1996]

Protein in Penicillium glabrum CMI 96659: studied in [Nordlöv 1982, Huang 1996]
Substrates and products in Penicillium glabrum CMI 96659: catechol + O2 -> ? [Nordlöv 1982]; hydroquinone + O2 -> ? [Nordlöv 1982]; N,N,N',N'-tetramethyl-p-phenylenediamine + O2 -> ? [Nordlöv 1982]; N,N-dimethyl-p-phenylenediamine + O2 -> ? [Nordlöv 1982]; p-phenylenediamine + O2 -> ? [Nordlöv 1982]; dihydrogeodin + O2 -> (+)-geodin + H2O (195% of activity with sulochrin) [Huang 1996]; griseophenone A + O2 -> dehydrodemethylgriseofulvin + H2O (7.8% of activity with sulochrin) [Huang 1996]; sulochrin + O2 -> (+)-bisdechlorogeodin + H2O [Huang 1996]

References:
[Nordlöv 1982] Nordlöv, H.; Gatenbeck, S. Enzymatic synthesis of (+)- and (-)-bisdechlorogeodin with sulochrin oxidase from Penicillium frequentans and Oospora sulphurea-ochracea (1982), Arch. Microbiol., 131, 208-211.
[Huang 1996] Huang, K.X.; Yoshida, Y.; Mikawa, K.; Fujii, I.; Ebizuka, Y.; Sankawa, U. Purification and characterization of sulochrin oxidase from Penicillium frequentans (1996), Biol. Pharm. Bull., 19, 42-46.